Organism: Lactobacillus sakei subsp. sakei 23K
Source: RegPrecise 3
Regulator type: Transcription factor
Regulation mode: repressor
Size: 1 genes in 1 operons
Method: comparative genomics reconstruction; positions are relative to the first gene's start codon

Regulated operons:
- padC. Site: AAACATGTAATTAATTACATGATA at -41 (score 7.2). Genes: padC (LSA1701): Phenolic acid decarboxylase (EC 4.1.1.-).

Regulon: PadR regulon
Biological process: Phenolic acid stress response
Effector: p-Coumaric acid; Ferulic acid
Regulator family: PadR
Regulator locus tag: LSA0265
Regulog: PadR - Lactobacillaceae
